EC 1.1.1.226: trans-4-hydroxycyclohexanecarboxylate dehydrogenase

Other names: 4-hydroxycyclohexanecarboxylate dehydrogenase
Class: Oxidoreductases (EC 1.-.-.-) > Acting on the CH-OH group of donors (EC 1.1.-.-) > With NAD(+) or NADP(+) as acceptor (EC 1.1.1.-)
Reaction catalysed:
- trans-4-hydroxycyclohexane-1-carboxylate + NAD(+) = 4-oxocyclohexane-1-carboxylate + NADH + H(+)
Rhea reactions: trans-4-hydroxycyclohexane-1-carboxylate + NAD(+) = 4-oxocyclohexane-1-carboxylate + NADH + H(+) (RHEA:17429)
Comments:
- The enzyme from Corynebacterium cyclohexanicum is highly specific for the trans-4-hydroxy derivative. cf. cis-4-hydroxycyclohexanecarboxylate dehydrogenase.

Swiss-Prot proteins (1 in 1 organisms):
- Sinomonas cyclohexanicum (Corynebacterium cyclohexanicum): chcB1 (P0DXE0)
